Ortholog: disabled homolog 2
KEGG ortholog K12475
Symbol: DAB2

Pathways:
Endocytosis (map04144)

Functional classification:
KEGG Orthology (KO) > Brite Hierarchies > Protein families: genetic information processing > Membrane trafficking
Membrane trafficking > Endocytosis > Clathrin-mediated endocytosis > LDLR adaptor proteins

Genes in model organisms:
Homo sapiens (human): DAB2
Mus musculus (house mouse): Dab2
Drosophila melanogaster (fruit fly): Dab
Caenorhabditis elegans (nematode): dab-1
Rattus norvegicus (rat): Dab2
Danio rerio (zebrafish): si:ch211-204c21.1, dab2

References:
Fu L et al. Dab2 is a key regulator of endocytosis and post-endocytic trafficking of the cystic fibrosis transmembrane conductance regulator. Biochem J 441:633-43 (2012) doi:10.1042/BJ20111566
Jiang Y et al. Disabled-2 (Dab2) inhibits Wnt/beta-catenin signalling by binding LRP6 and promoting its internalization through clathrin. EMBO J 31:2336-49 (2012) doi:10.1038/emboj.2012.83
